Network: Salmonella SopE to Inflammasome signaling pathway
KEGG network element N01127, Homo sapiens
Type: Pathogen

## Definition
SopE -> RAC1 -> CASP1 -> (IL1B,IL18)

## Steps
Step 1: SopE (sopE) activates RAC1.
Step 2: RAC1 activates CASP1.
Step 3: CASP1 activates (IL1B,IL18).

## Perturbants
K13741 (SopE)  sopE; guanine nucleotide exchange factor SopE

## Genes
RAC1; Rac family small GTPase 1 (GeneID 5879)
CASP1; caspase 1 (GeneID 834)
IL1B; interleukin 1 beta (GeneID 3553)
IL18; interleukin 18 (GeneID 3606)

## Network maps
NLR signaling (nt06521)
Salmonella (nt06181)

## Pathways
Salmonella infection (hsa05132)

## Diseases
Salmonellosis (H00113)

## References
Muller AJ et al. The S. Typhimurium effector SopE induces caspase-1 activation in stromal cells to initiate gut inflammation. Cell Host Microbe 6:125-36 (2009) doi:10.1016/j.chom.2009.07.007
Hoffmann C et al. In macrophages, caspase-1 activation by SopE and the type III secretion system-1 of S. typhimurium can proceed in the absence of flagellin. PLoS One 5:e12477 (2010) doi:10.1371/journal.pone.0012477
